3-chlorobenzoate degradation I (via chlorocatechol)

Source: MetaCyc pathway diagram

Processes:
1. 3-chlorobenzoate + O2 + NADH + H+ => NAD+ + 3-chloro-3,5-cyclohexadiene-l,2-diol-1-carboxylate
   catalysed by: benzoate 1,2-dioxygenase (BenC, BenB, BenA)
2. NAD+ + 3-chloro-3,5-cyclohexadiene-l,2-diol-1-carboxylate => CO2 + 3-chlorocatechol + NADH
   catalysed by: BenD
3. H+ + NADH + O2 + 3-chlorobenzoate => NAD+ + 5-chloro-3,5-cyclohexadiene-l,2-diol-1-carboxylate
   catalysed by: benzoate 1,2-dioxygenase (BenC, BenB, BenA)
4. NAD+ + 5-chloro-3,5-cyclohexadiene-l,2-diol-1-carboxylate => NADH + CO2 + 4-chlorocatechol
   catalysed by: BenD

Identifier: PWY-6088
